Reproductive failure
Key event 1277, AOP-Wiki

Level of organisation: Individual
Component: process reproduction (GO:0000003), action decreased
Upstream events: Apoptosis; Activation, TGF-beta pathway; Defect of Embryogenesis

Part of:
- NADPH oxidase and P38 MAPK activation leading to reproductive failure in Caenorhabditis elegans (AOP 207, as adverse outcome)
- Janus kinase (JAK)/Signal transducer and activator of transcription (STAT) and Transforming growth factor (TGF)-beta pathways activation leading to reproductive failure (AOP 208, as adverse outcome)
- Activation of c-Jun N-terminal kinase (JNK) and Forkhead box O (FOXO) and reduction of WNT pathways leading to reproductive failure: Integrated multi-OMICS approach for AOP building (AOP 210, as adverse outcome)
- Micro plastic effect on reproduction (AOP 594, as adverse outcome)